Organism: Drosophila melanogaster
Assembly: Heterohexamer

Components:
1. Chc (Clathrin heavy chain, UniProt P29742), 3 copies
2. Clc (Clathrin light chain, UniProt Q9VWA1), 3 copies

Evidence: biological system reconstruction evidence based on inference from background scientific knowledge used in manual assertion (ECO:0005547)
References: PMID 18364232, PMID 18356056

Complex: Clathrin complex
Complex Portal accession: CPX-2792

Major component of coated vesicles, assembling into a polygonal lattice around the invaginating membrane. Interacts with adaptor protein complexes (CPX-2510, CPX-2725, CPX-2727) which in-turn interact with the membrane. After membrane scission, the clatherin cage is disassembled from the vesicle.

Properties: The three clathrin heavy chains and three clathrin light chains are organized into a symmetrical three-legged structure called a triskelion. Clc has a central heptad repeat and a C-terminal helical domain that interact with the Chc proximal domain and the trimerization helices, respectively. Clc increases the rigidity of Chc cages.

Gene Ontology: clathrin complex (GO:0071439); clathrin vesicle coat (GO:0030125); vesicle-mediated transport (GO:0016192); clathrin binding (GO:0030276)